Glycerol degradation via glycerol kinase pathway in Histophilus somni (strain 2336) (Haemophilus somnus)

Class: Polyol metabolism

Sub-pathway: glycerone phosphate from sn-glycerol 3-phosphate (anaerobic route)
Step 1 of 1: Anaerobic glycerol-3-phosphate dehydrogenase subunit B, gene glpB (HSM_1758), UniProt B0UVX7, EC 1.1.5.3
  a quinone + sn-glycerol 3-phosphate = dihydroxyacetone phosphate + a quinol [RHEA:18977]
  Cofactors: FMN
  Evidence for the pathway: by sequence model
